Peptidoglycan biosynthesis in Mycolicibacterium gilvum (strain PYR-GCK) (Mycobacterium gilvum (strain PYR-GCK))

Class: Cell wall biogenesis

Member: D-alanine--D-alanine ligase, gene ddl (Mflv_4219), UniProt A4TE25, EC 6.3.2.4
  2 D-alanine + ATP = D-alanyl-D-alanine + ADP + phosphate + H(+) [RHEA:11224]
  Cofactors: Mg(2+), Mn(2+)
  Location: Cytoplasm
  Evidence for the pathway: by sequence model
Member: Phospho-N-acetylmuramoyl-pentapeptide-transferase, gene mraY (Mflv_2985), UniProt A4TBF2, EC 2.7.8.13
  UDP-N-acetyl-alpha-D-muramoyl-L-alanyl-gamma-D-glutamyl-meso-2,6-diaminopimeloyl-D-alanyl-D-alanine + di-trans,octa-cis-undecaprenyl phosphate = di-trans,octa-cis-undecaprenyl diphospho-N-acetyl-alpha-D-muramoyl-L-alanyl-D-glutamyl-meso-2,6-diaminopimeloyl-D-alanyl-D-alanine + UMP [RHEA:28386]
  Cofactors: Mg(2+)
  Location: Cell membrane; Multi-pass membrane protein
  Evidence for the pathway: by sequence model
Member: UDP-N-acetylenolpyruvoylglucosamine reductase, gene murB (Mflv_0090), UniProt A4T318, EC 1.3.1.98
  UDP-N-acetyl-alpha-D-muramate + NADP(+) = UDP-N-acetyl-3-O-(1-carboxyvinyl)-alpha-D-glucosamine + NADPH + H(+) [RHEA:12248]
  Cofactors: FAD
  Location: Cytoplasm
  Evidence for the pathway: by sequence model
Member: UDP-N-acetylmuramate--L-alanine ligase, gene murC (Mflv_2989), UniProt A4TBE7, EC 6.3.2.8
  UDP-N-acetyl-alpha-D-muramate + L-alanine + ATP = UDP-N-acetyl-alpha-D-muramoyl-L-alanine + ADP + phosphate + H(+) [RHEA:23372]
  Location: Cytoplasm
  Evidence for the pathway: by sequence model
